# VPS33B
Organism: Homo sapiens

Complexes listed under this subunit:
1. CHEVI complex: VPS33B, VIPAS39 [CORUM, ComplexPortal, SIGNOR, hu.MAP3; PMID 27555442, 14755292, 26463206, 23918659, 29778605]